# janus kinase and microtubule-interacting protein 2
KEGG ortholog K24784
Symbol: JAKMIP2

[Functional classification]
  KEGG Orthology (KO) > Brite Hierarchies > Protein families: signaling and cellular processes > Domain-containing proteins not elsewhere classified
  Domain-containing proteins not elsewhere classified > Other domain-containing proteins > JAKMIP domain-containing proteins

[Genes in model organisms]
  Homo sapiens (human): JAKMIP2
  Mus musculus (house mouse): Jakmip2
  Rattus norvegicus (rat): Jakmip2
  Danio rerio (zebrafish): jakmip2

[References]
  Cruz-Garcia D et al. Identification and characterization of two novel (neuro)endocrine long coiled-coil proteins. FEBS Lett 581:3149-56 (2007) PMID:17572408
